Compound: Prostaglandin D3
KEGG compound C13802

[Properties]
Formula: C20H30O5
Exact mass: 350.2093
Mol weight: 350.45

[Classification]
Lipids > FA  Fatty acyls > FA03 Eicosanoids > FA0301 Prostaglandins

[Cross-references]
CAS: 71902-47-1
PubChem: 854047
LIPIDMAPS: LMFA03010142
NIKKAJI: J39.537D
